# PSAP splicing-associated complex
Organism: Homo sapiens
Complex Portal accession: CPX-2257

Binds RNA in a sequence-independent manner and is recruited to the exon junction complex prior to or during the splicing process where it appears to regulate the excision of specific introns. The related complexes ASAP (CPX-2256) and PSAP confer distinct alternative splicing regulatory activities to exon-junction complexes.Also may play a role in aspects of RNA metabolism involved in transcription, translation and nonsense-mediated mRNA decay.

Gene Ontology: nucleus (GO:0005634); pre-mRNA binding (GO:0036002); single-stranded RNA binding (GO:0003727); positive regulation of apoptotic process (GO:0043065); regulation of mRNA processing (GO:0050684); exon-exon junction complex binding (GO:1990448)

Components:
1. SAP18 (Histone deacetylase complex subunit SAP18, UniProt O00422)
2. RNPS1 (RNA-binding protein with serine-rich domain 1, UniProt Q15287)
3. PNN (Pinin, UniProt Q9H307)

Evidence: physical interaction evidence used in manual assertion (ECO:0000353); intact:EBI-15972569
References: PMID 29934576, PMID 22388736